Pathway figure: TLR signalling pathway
Paper: Toll-Like Receptors in Ischaemia and Its Potential Role in the Pathophysiology of Muscle Damage in Critical Limb Ischaemia. Hemanshu Patel, et al. Cardiol Res Pract. 2012;2012:121237. PMC3290818, Figure 1
Text mining of the figure suggests these Homo sapiens genes: MYD88, TLR3, TLR4, TIRAP, IRAK4, TAB2, TRAF6, TRAF3, IRF3

Caption: TLR signalling pathway. MyD88-dependent signalling pathway is used by all TLRs except TLR 3. Signalling through the MyD88-dependent pathway leads to the activation of MAPKK and IKK complex resulting in activation and nuclear translocation of AP-1 and NF-κB, respectively. TLR 4 is capable of signalling through the MyD88-independent pathway as well; however this is the sole signalling mechanism for TLR 3. TRIF is the main adaptor protein in the MyD88-independent pathway and can associate with TRAF6 to activate AP-1 and NF-κB. Alternatively it also activates NF-κB by interacting with RIP-1. TRIF can further interact with TRAF3 and the phosphatidylinositol 3-kinase (PI3K)-AKT pathway resulting in the nuclear translocation of IRF3 and IRF2, respectively.
